Subunit: SFTPD
Organism: Homo sapiens

Complexes listed under this subunit:
- SFTPD x3 [PDB; PDB:2ric, PDB:5oxs, PDB:3ikq, PDB:2rib, PDB:2ork, PDB:3ikr, PDB:4m18, PDB:1pw9]